The Ankyrin (Ankyrin) Family (TC 8.A.28)

Transporter Classification Database family. Class 8: Accessory Factors Involved in Transport; subclass 8.A: Auxiliary transport proteins. Superfamily: Ankyrin Repeat Domain-containing (Ank) Superfamily.

Ankyrin-B (Ank2, ankyrin-2; 3924 aas) interacts directly with and is required for targeting and stability of the Na+/Ca2+ exchanger 1 in cardiomyocytes (Cunha et al., 2007). It is also required for assembly of the Na+,K+ ATPase and various membrane receptors and transporters (Liu et al., 2008). Exon organization and alternative splicing give rise to at least 30 ANK2 mRNA transcripts. The ANK2 gene consists of 53 exons spanning ~560 kbps (Cunha et al., 2008).

Ankyrins are a family of adaptor proteins which associate with a group of structurally diverse ion channels and transporters including the Na/Ca exchanger (Li et al., 1993; Mohler et al., 2003; Mohler et al., 2005), the Na/K ATPase, voltage-gated Na+ channels, and the anion exchanger. Multiple lines of evidence predict a role for ankyrin polypeptides in the proper localization and stability of the Na/Ca exchanger at the cardiomyocyte plasma membrane. Ankyrin polypeptides directly bind to the cardiac Na/Ca exchanger with high affinity (Li et al., 1993; Mohler et al., 2005).

Ankyrins have N-terminal Ank repeat units that are homologous to those of channel proteins in families 1.A.4 and 1.A.1. These repeats of about 100 residues, comprise of ankyrin B. They generally attach integral membrane proteins to cytoskeletal proteins. They are regulated by phosphorylation. Defects in Ank2 cause sick sinus syndrome with bradycardia (also called 'human sinus node dysfunction (SND)) (Le Scouarnec et al., 2008).